4-methyl-2,4-bis(4-hydroxyphenyl)pent-1-ene
Homo sapiens, Comparative Toxicogenomics Database, MeSH C504750

4-methyl-2,4-bis(4-hydroxyphenyl)pent-1-ene binds to protein:
- ESR1, ESR2 (PMID 14691209)
- NOS3 (PMID 36587891)

4-methyl-2,4-bis(4-hydroxyphenyl)pent-1-ene results in increased expression of protein:
- ESR2, ESRRA (PMID 24231368)

4-methyl-2,4-bis(4-hydroxyphenyl)pent-1-ene results in increased expression of mRNA:
- CTNNB1 (PMID 34602561)

4-methyl-2,4-bis(4-hydroxyphenyl)pent-1-ene affects the expression of mRNA:
- ESR1 (PMID 30552153)

4-methyl-2,4-bis(4-hydroxyphenyl)pent-1-ene affects the expression of protein:
- ESR1 (PMID 30552153)

4-methyl-2,4-bis(4-hydroxyphenyl)pent-1-ene results in decreased expression of protein:
- ESR1 (PMID 36863540)

4-methyl-2,4-bis(4-hydroxyphenyl)pent-1-ene results in decreased expression of mRNA:
- GPER1 (PMID 34602561)

4-methyl-2,4-bis(4-hydroxyphenyl)pent-1-ene results in increased activity of protein:
- NR1I3 (PMID 28927721)

Interactions in context:
- 4-methyl-2,4-bis(4-hydroxyphenyl)pent-1-ene affects the reaction [Estradiol binds to ESR1 protein] (PMID 23056236)
- 4-methyl-2,4-bis(4-hydroxyphenyl)pent-1-ene affects the reaction [Estradiol binds to ESR2 protein] (PMID 23056236)
- 4-(2-phenyl-5,7-bis(trifluoromethyl)pyrazolo(1,5-a)pyrimidin-3-yl)phenol inhibits the reaction [4-methyl-2,4-bis(4-hydroxyphenyl)pent-1-ene results in decreased expression of GPER1 mRNA] (PMID 34602561)

Effects on cell and tissue processes:
- 4-methyl-2,4-bis(4-hydroxyphenyl)pent-1-ene results in decreased cell population proliferation, in Jurkat Cells (PMID 24231368)
- 4-methyl-2,4-bis(4-hydroxyphenyl)pent-1-ene inhibits the reaction [1-(4-(6-bromobenzo(1,3)dioxol-5-yl)-3a,4,5,9b-tetrahydro-3H-cyclopenta(c)quinolin-8-yl)ethanone results in decreased cellular metabolic process], in MCF-7 Cells (PMID 34602561)
- 4-methyl-2,4-bis(4-hydroxyphenyl)pent-1-ene inhibits the reaction [2,3-bis(4-hydroxyphenyl)-propionitrile results in decreased cellular metabolic process], in MCF-7 Cells (PMID 36863540)
- 4-methyl-2,4-bis(4-hydroxyphenyl)pent-1-ene results in increased cellular metabolic process, in MCF-7 Cells (PMID 30552153)
- [4-methyl-2,4-bis(4-hydroxyphenyl)pent-1-ene affects mitotic cell cycle] which results in decreased G0 to G1 transition, in MCF-7 Cells (PMID 30552153)
- [4-methyl-2,4-bis(4-hydroxyphenyl)pent-1-ene affects mitotic cell cycle] which results in decreased G2/M transition of mitotic cell cycle, in MCF-7 Cells (PMID 30552153)
- 4-methyl-2,4-bis(4-hydroxyphenyl)pent-1-ene affects mitotic cell cycle, in MCF-7 Cells (PMID 30552153)
- [4-methyl-2,4-bis(4-hydroxyphenyl)pent-1-ene affects mitotic cell cycle] which results in increased mitotic S phase, in MCF-7 Cells (PMID 30552153)
